P53 stabilization
Radiosensitization of Prostate Cancer by Priming the Wild-type p53-Dependent Cellular Senescence Pathway. Brian D. Lehmann, et al. Cancer Biol Ther. ;6(8):1165-1170. PMC2889025, F2

Mechanisms of p53 stabilization. Two primary pathways serve to activate p53: oncogneic stress and DNA damage. Without stimulus, p53 is ubiquitinated and targeted for proteosomal degradation with the help of mdm2, mdmx and p300. Oncogenic stress triggers an up-regulation of p14, which can stabilize p53 by binding to mdm2 and preventing p53 degradation. DNA damage activates ATM/ATR which can phosphorylate p53, mdm2 and mdmx directly or indirectly through chk1/2.

Possible Homo sapiens genes, matched automatically to the figure's text: MYC, MDM2, ATM, ATR
